GRK2 in gallbladder cancer [71]: On one hand, eIf3d directly interacts with GRK2; on the other hand, it stabilizes GRK2
Regulation of G protein-coupled receptor kinase 2 and its role in tumors. Chenmin Liu, et al. J Transl Med. 2026;24(NA). PMC12892777, F7

The role of GRK2 in gallbladder cancer [71]: On one hand, eIf3d directly interacts with GRK2; on the other hand, it stabilizes GRK2. Subsequently, this activates the PI3K-AKT signaling pathway (where the total level of PI3K shows no significant change, while the phosphorylation level of AKT increases). Ultimately, the activation of the PI3K-AKT signaling pathway promotes the development of gallbladder cancer cell populations

Automatic matches of the figure's words to Homo sapiens gene names (unchecked): EIF3D, EIF3G, GRK2, AKT1, AKT2, AKT3, PIK3CA, PIK3CB, PIK3CD, PIK3CG, PIK3R3, PIK3R4, PIK3R5, PIK3R6, PIK3R1, PIK3R2
